Organism: Pseudomonas aeruginosa PAO1
Location: Cytoplasmic
Specific function: ATP binding

## Gene Ontology
Function: ATP binding

Protein: hypothetical protein (PA4539)